17beta-Hydroxy-2alpha-methylestr-4-en-3-one
KEGG compound C15258
Also called: 2alpha-Methyl-19-nortestosterone

Properties
Formula: C19H28O2
Exact mass: 288.2089
Mol weight: 288.42

Cross-references
PubChem: 17396255
ChEBI: 79760
J-GLOBAL: J2.792.182E
